Regulon: FabT regulon
Organism: Streptococcus mitis B6
Source: RegPrecise 3
Regulator type: Transcription factor
Regulation mode: repressor
Size: 13 genes in 3 operons
Method: comparative genomics reconstruction; positions are relative to the first gene's start codon
Biological process: Fatty acid biosynthesis
Effector: Long-chain acyl-ACP
Regulator family: MarR
Regulator locus tag: smi_1685
Regulog: FabT - Streptococcaceae

Regulated operons:
- fabM. Sites: ACTTTGAAAATAAAATA at -157 (score 4.8); AATTTGATTTTCGAAGA at -51 (score 5.1). Genes: fabM (smi_1686): enoyl-CoA hydratase.
- fabK-fabD-fabG-fabF-accB-fabZ-accC-accD-accA. Site: AGTTTGATTTTCAAATT at -63 (score 6). Genes: fabK (smi_1682): Enoyl-[acyl-carrier-protein] reductase [FMN] (EC 1.3.1.9); fabD (smi_1681): Malonyl CoA-acyl carrier protein transacylase (EC 2.3.1.39); fabG (smi_1680): 3-oxoacyl-[acyl-carrier protein] reductase (EC 1.1.1.100); fabF (smi_1679): 3-oxoacyl-[acyl-carrier-protein] synthase, KASII (EC 2.3.1.41); accB (smi_1678): Biotin carboxyl carrier protein of acetyl-CoA carboxylase (EC 6.4.1.2); fabZ (smi_1677): (3R)-hydroxymyristoyl-[acyl carrier protein] dehydratase (EC 4.2.1.-); accC (smi_1676): Biotin carboxylase of acetyl-CoA carboxylase (EC 6.3.4.14); accD (smi_1675): Acetyl-coenzyme A carboxyl transferase beta chain (EC 6.4.1.2); accA (smi_1674): Acetyl-coenzyme A carboxyl transferase alpha chain (EC 6.4.1.2).
- fabT-fabH-acpP. Site: GTTTTGATTGTGAAAGT at -41 (score 5.3). Genes: fabT (smi_1685): Fatty acid biosynthesis transcriptional regulator FabT, MarR family; fabH (smi_1684): 3-oxoacyl-[acyl-carrier-protein] synthase, KASIII (EC 2.3.1.41); acpP (smi_1683): Acyl carrier protein.
